Weinstein_1995_NHE3 (CellML model)

Publication: PMID 7658195

Na/H antiporter ion transport kidney proximal tubule renal

Component concentrations
  values: Na_ext = 0.1 mM, Na_int = 0 mM, H_ext = 3.1623e-05 mM, H_int = 0.001 mM, NH4_ext = 1 mM, NH4_int = 0 mM
  d(NH4_ext)/dtime = 39
Component fluxes
  plot = (-1) / (J_NHE3_Na / J_NHE3_Na_Max)